Lepirudin (adrenocorticotropin)

Organism: not recorded

Function:
Corticotropin (ACTH or adrenocorticotropic hormone) is a polypeptide hormone produced and secreted by the pituitary gland. It is an important player in the hypothalamic-pituitary-adrenal axis.